# References for The L-Tyrosine-modified NanoChannel (TmNC) Family (TC 1.D.226)

Yang, L., Z. Sun, S. Zhang, Y. Sun, and H. Li. (2023). Chiral Transport in Nanochannel Based Artificial Drug Transporters. Small 19: e2205274.